kurtoxin
Rattus norvegicus, Comparative Toxicogenomics Database, MeSH C118444

Interactions in context:
- kurtoxin promotes the reaction [Rotenone results in decreased expression of NEFL mRNA] (PMID 31969611)
